Pathway figure: GPX4-dependent ferroptosis signaling in DR
Paper: Ferroptosis-Mediated Cell-Specific Damage: Molecular Cascades and Therapeutic Breakthroughs in Diabetic Retinopathy. Yan Chen, et al. Antioxidants (Basel). 2026 Jan;15(1). PMC12838136, F2
Possible Homo sapiens genes, matched automatically to the figure's text: GPX4, SLC7A11, SLC3A2, GCLM, TRIM46

Caption: GPX4-dependent ferroptosis signaling in DR. (A) Nrf2 inhibition downregulates the expression of GPX4, GCLM, SCD1, and iron metabolism regulators (FTH1, FPN), leading to increased labile iron (Fe2+) and peroxidizable PUFAs—collectively fostering an environment prone to labile iron pool (Fe2+) expansion and lipid peroxidation. (B) High glucose upregulates the E3 ubiquitin ligase TRIM46, promoting ubiquitination and degradation of GPX4 protein. Together, these convergent pathways lead to a critical failure in lipid peroxide repair, executing ferroptosis and driving the pathogenesis of diabetic retinopathy
